iCstr1115FB23 (BioModels MODEL2304270002): Tropane, piperidine and pyridine alkaloid biosynthesis
Organism: Corynebacterium striatum
2 reactions and 3 genes.

reaction | equation | compartment | EC | gene rule | PMID
Lysine decarboxylase | H+ + L-Lysine → 1,5-Diaminopentane + CO2 | default | 4.1.1.18 | I6I72_RS01860 [I6I72_01860] | -
Phenylalanine transaminase | 2-Oxoglutarate + L-Phenylalanine ⇌ L-Glutamate + Phenylpyruvate | default | 2.6.1.1, 2.6.1.5, 2.6.1.57, 2.6.1.9 | I6I72_RS08750 [I6I72_08750] or pdxR [I6I72_04260] | -

Genes: I6I72_RS01860, I6I72_RS08750, pdxR